Pathway figure: The Regulation of the CNS Innate Immune Response Is Vital for the Restoration of Tissue Homeostasis (Repair) after Acute Brain Injury: A Brief Review
Paper: The Regulation of the CNS Innate Immune Response Is Vital for the Restoration of Tissue Homeostasis (Repair) after Acute Brain Injury: A Brief Review. M. R. Griffiths, et al. Int J Inflam. 2010;2010:151097. PMC2989866, F2
Text mining of the figure suggests these Homo sapiens genes: C3, FH, CR1, C5, CD59
Text mining of the figure suggests these Mus musculus genes: C3, fh, cri

Caption: This figure shows a summary of the individual components of the classical and alternative complement pathways (CP), both converge at the C3/C5 step and share a common terminal pathway with eventual generation of the cytolytic protein, membrane attack complex MAC. The membrane bound complement regulatory proteins (CRP) CRI (CD35), DAF decay accelerating factor (CD55), MCP (CD46), CD59 at the sites along the pathway where they inhibit C synthesis. The soluble CRP, C inhib, clusterin, Factor H (FH), Factor I (FI) are also shown.
